# cyp-33C5, Protein CYP-33C5 (Caenorhabditis elegans)

Lipid-related gene in the LIPID MAPS Proteome Database (LMP008263). Gene ID 178706. UniProt O16671.

Synonyms: CELE_F41B5.3
Domains: Cytochrome P450; Cytochrome P450, E-class, group I; Cytochrome P450, conserved site